Neural crest cell development enabled by vwa1 Drer
GO-CAM causal activity model. Organism: Danio rerio.
Gene products: vwa1

Activities:
1. activity of vwa1 [PMID 33015062]
   is causally upstream of or within regulation of cartilage development [PMID 33015062]
2. activity of vwa1 [PMID 33015062]
   is causally upstream of or within neural crest cell development [PMID 33015062]
Other statements:
- molecular_function
- neural crest cell development
- regulation of cartilage development
- vwa1